SAC3 domain-containing protein 1
KEGG ortholog K16734
Symbol: SAC3D1, SHD1

[Functional classification]
* KEGG Orthology (KO) > Brite Hierarchies > Protein families: genetic information processing > Chromosome and associated proteins
* Chromosome and associated proteins > Eukaryotic type > Centrosome formation proteins > Centrosome duplication proteins > Other centrosome duplication proteins

[Genes in model organisms]
* Homo sapiens (human): SAC3D1
* Mus musculus (house mouse): Sac3d1
* Drosophila melanogaster (fruit fly): CG3437
* Caenorhabditis elegans (nematode): tag-115
* Rattus norvegicus (rat): Sac3d1
* Danio rerio (zebrafish): sac3d1

[References]
* Khuda SE et al. The Sac3 homologue shd1 is involved in mitotic progression in mammalian cells. J Biol Chem 279:46182-90 (2004) PMID:15322101
